EC 1.1.1.B19: xylitol dehydrogenase (NAD+) (BRENDA)
Reaction: xylitol + NAD+ = L-xylulose + NADH + H+
Class: Oxidoreductases > Acting on the CH-OH group of donors > With NAD+ or NADP+ as acceptor
Synonyms: NAD+-dependent XDH, NAD+-dependent xylitol-dehydrogenase, NAD+-linked xylitol dehydrogenase, XDH, XYL2, xylitol 4-dehydrogenase, xylitol dehydrogenase
BRENDA pathways: degradation of sugar alcohols
KEGG pathways: Pentose and glucuronate interconversions
MetaCyc pathways: xylitol degradation I

Protein in Aeribacillus pallidus: xdh (E0D583) [Takata 2010]
Substrates and products in Aeribacillus pallidus: D-arabitol + NADH + H+ -> D-ribulose + NAD+ (15% conversion in resting cell reaction) [Takata 2010]; D-iditol + NAD+ -> D-sorbose + NADH + H+ (72% conversion in resting cell reaction) [Takata 2010]; D-talitol + NADH + H+ -> D-tagatose + NAD+ (15% conversion in resting cell reaction) [Takata 2010]; D-threitol + NAD+ -> erythrulose + NADH + H+ (48% conversion in resting cell reaction) [Takata 2010]; D-xylulose + NADH + H+ -> xylitol + NAD+ [Takata 2010]; no substrate: DL-rhamnitol, galactitol, allitol, DL-fucitol, L-iditol, L-threitol, DL-sorbitol, DL-mannitol, erythritol [Takata 2010]; ribitol + NADH + H+ -> D-ribulose + NAD+ (15% conversion in resting cell reaction) [Takata 2010]; xylitol + NAD+ <=> L-xylulose + NADH + H+ (50% conversion in resting cell reaction) [Takata 2010]
Cofactors in Aeribacillus pallidus: no activity with NADP+ [Takata 2010]; NAD+ (specific for NAD+) [Takata 2010]
Metals and ions in Aeribacillus pallidus: Ca2+ (1 mM, 50.8% of the activity with Mn2+) [Takata 2010]; Mg2+ (1 mM, 36.9% of the activity with Mn2+) [Takata 2010]; Mn2+ (required) [Takata 2010]; no significant stimulation by Na+, Cu2+, K+, Zn2+, Co2+ [Takata 2010]
KM in Aeribacillus pallidus: 0.034 mM for NAD+ (pH 10.0, 40°C) [Takata 2010]; 0.83 mM for D-threitol (pH 10.0, 40°C) [Takata 2010]; 1.27 mM for L-xylulose (pH 10.0, 40°C) [Takata 2010]; 2.06 mM for xylitol (pH 10.0, 40°C) [Takata 2010]; 2.64 mM for D-arabitol (pH 10.0, 40°C) [Takata 2010]
kcat in Aeribacillus pallidus: 0.695 s-1 for D-arabitol (pH 10.0, 40°C) [Takata 2010]; 1.11 s-1 for L-xylulose (pH 10.0, 40°C) [Takata 2010]; 2.75 s-1 for xylitol (pH 10.0, 40°C) [Takata 2010]; 2.75 s-1 for D-threitol (pH 10.0, 40°C) [Takata 2010]
kcat/KM in Aeribacillus pallidus: 0.26 mM-1 s-1 for D-arabitol (pH 10.0, 40°C) [Takata 2010]; 0.87 mM-1 s-1 for L-xylulose (pH 10.0, 40°C) [Takata 2010]; 1.33 mM-1 s-1 for xylitol (pH 10.0, 40°C) [Takata 2010]; 3.31 mM-1 s-1 for D-threitol (pH 10.0, 40°C) [Takata 2010]
Subunits in Aeribacillus pallidus: x * 27333, calculated, x * 28000, SDS-PAGE [Takata 2010]
Molecular weight in Aeribacillus pallidus: 27333 Da (x * 27333, calculated, x * 28000, SDS-PAGE) [Takata 2010]; 28000 Da (x * 27333, calculated, x * 28000, SDS-PAGE) [Takata 2010]
pH optimum in Aeribacillus pallidus: 11 [Takata 2010]
Temperature optimum in Aeribacillus pallidus: 55 °C [Takata 2010]
Thermal stability in Aeribacillus pallidus: 40 °C (1 h, 66% residual acitivity) [Takata 2010]
Cloning in Aeribacillus pallidus: expression in Escherichia coli [Takata 2010]
Purification in Aeribacillus pallidus: recombinant enzyme [Takata 2010]
Application in Aeribacillus pallidus: synthesis (production of L-xylulose from xylitol using a resting cell reaction leads to 35% L-xylulose within 24 h, starting from 5% xylitol as initial concentration) [Takata 2010]

Protein in Scheffersomyces stipitis: formerly Pichia stipitis [Tani 2017]; XYL2 (P22144) (formerly Pichia stipitis) [Zhang 2017]; studied in [Promdonkoy 2019]
Natural substrates and products in Scheffersomyces stipitis: xylitol + NAD+ -> L-xylulose + NADH + H+ [Tani 2017, Zhang 2017]; D-xylose + NAD+ -> D-xylonolactone + NADH + H+ [Promdonkoy 2019]
Substrates and products in Scheffersomyces stipitis: xylitol + NAD+ -> xylulose + NADH + H+ [Promdonkoy 2019]
Cofactors in Scheffersomyces stipitis: NAD+ (dependent on) [Tani 2017]; NAD+ [Zhang 2017]
Function in Scheffersomyces stipitis: metabolism (the cofactor imbalance between the NAD(P)H-dependent wild type XR and NAD+-dependent XDH can create an intracellular redox imbalance, leading to an accumulation of NADH and a shortage of NAD+ necessary for the XDH reaction. The likely increase in intracellular xylitol concentration favors xylitol excretion, which reduces the ethanol yield by Saccharomyces cerevisiae) [Tani 2017]
Variants in Scheffersomyces stipitis: engineered Sacchyromyces cerevisiae expressing NADPH-linked xylose reductase (XR) and NAD+-linked xylitol dehydrogenase (XDH) produces substantial amounts of the reduced byproducts under anaerobic conditions due to the cofactor difference of XR and XDH. While the additional expression of a water-forming NADH oxidase (NoxE) from Lactococcus lactis in engineered Saccharomyces cerevisiae with the XR/XDH pathway leads to reduced glycerol and xylitol production and increased ethanol yields from xylose, volumetric ethanol productivities by the engineered yeast decrease because of growth defects from the overexpression of noxE. High cell density inoculum for xylose fermentation by strain SR8 expressing noxE, resulting in strain SR8N, shows a higher ethanol yield and lower byproduct yields, and also exhibits a high ethanol productivity during xylose fermentation. Growth defects from noxE overexpression can be overcome in the case of fermenting lignocellulose-derived sugars such as glucose and xylosen [Zhang 2017]
Cloning in Scheffersomyces stipitis: gene XYL2, recombinant expression in Saccharomyces cerevisiae strain SCB7 resulting in strains SCF202 and SCF201, coexpression of XYL2 with XYL1, encoding a xylose reductase, and the endogenous XKS1, encoding a xylulokinase, all under the control of the TDH3 promoter in the chromosomal DNA, the recombinant strain efficiently grows in minimal medium containing xylose as the sole carbon source. An additional mutation of MTH1, encoding the endogenous negative regulator of the glucose-sensing signal transduction pathway, MTH1e32, and GRR1, encoding endogenous Grr1, an Fbox protein component of an SCF ubiquitineligase complex grr1e33, enable efficient growth in medium containing high xylose concentrations, subcloning in Escherichia coli strain DH10B [Tani 2017]; expressed in Saccharomyces cerevisiae strain PWY2313 [Promdonkoy 2019]
Names used in Scheffersomyces stipitis: NAD+-dependent XDH [Tani 2017]; XDH [Tani 2017, Zhang 2017, Promdonkoy 2019]; XYL2 [Tani 2017]; xylitol dehydrogenase [Tani 2017]; NAD+-linked xylitol dehydrogenase [Zhang 2017]

Protein in Erwinia aphidicola: studied in [Li 2021]
Natural substrates and products in Erwinia aphidicola: xylitol + NAD+ -> L-xylulose + NADH + H+ [Li 2021]
Cofactors in Erwinia aphidicola: NAD+ [Li 2021]
KM in Erwinia aphidicola: 18.71 mM for xylitol (recombinant enzyme, pH 11.0, 45°C) [Li 2021]
Function in Erwinia aphidicola: enzyme structure homology modelling and molecular docking, active site structure analysis, the potential catalytic sites are Ser149, Tyr162, and Lys166 for xylitol and NAD+ [Li 2021]
pH optimum in Erwinia aphidicola: 11 (recombinant enzyme) [Li 2021]
Temperature optimum in Erwinia aphidicola: 45 °C (recombinant enzyme) [Li 2021]
Cloning in Erwinia aphidicola: recombinant expression in Bacillus subtilis, coexpression with the water-forming enzyme NADH oxidase (NOX) for NAD+ recycling leading to 3.4fold increased XDH activity [Li 2021]
Purification in Erwinia aphidicola: recombinant enzyme from Bacillus subtilis [Li 2021]
Application in Erwinia aphidicola: synthesis (enzyme XDH from Erwinia aphidicola can be useful for production of L-xylulose, a rare ketose, for apllication in pharmaceutical and food industries) [Li 2021]
Names used in Erwinia aphidicola: XDH [Li 2021]; xylitol 4-dehydrogenase [Li 2021]

Protein in Candida tropicalis: studied in [Promdonkoy 2019, Wang 2017]
Natural substrates and products in Candida tropicalis: D-xylose + NAD+ -> D-xylonolactone + NADH + H+ [Promdonkoy 2019]; Candida tropicalis can use xylose in hemicellulose hydrolysate [Wang 2017]; xylitol + NAD+ -> L-xylulose + NADH + H+ [Wang 2017]
Substrates and products in Candida tropicalis: xylitol + NAD+ -> xylulose + NADH + H+ [Promdonkoy 2019]; xylitol dehydrogenase almost exclusively uses NAD+ as cofactor in the dehydrogenation of xylitol into xylulose [Wang 2017]
Cofactors in Candida tropicalis: NAD+ (xylitol dehydrogenase almost exclusively uses NAD+ as cofactor in the dehydrogenation of xylitol into xylulose) [Wang 2017]
Function in Candida tropicalis: physiological function (furfural is one of the typical inhibitors present in hemicellulose hydrolysate. Furfural is harmful to cell growth and biofuel production in microbes. Candida tropicalis obtains better furfural tolerance in xylose medium. The dehydrogenation of xylitol, which produces coenzyme NADH, promotes the recycle of NAD+ and facilitates the reduction of furfural. The rate of furfural degradation and half maximal inhibitory concentration for furfural of Candida tropicalis in xylose medium increases 1.68fold and 1.19fold, respectively) [Wang 2017]
Cloning in Candida tropicalis: expressed in Saccharomyces cerevisiae strain PWY1113 [Promdonkoy 2019]
Names used in Candida tropicalis: XDH [Promdonkoy 2019]; xylitol dehydrogenase [Wang 2017]

Protein in Meyerozyma caribbica: isolated from decaying wood samples collected in Brasilia, Distrito Federal, Brazil (S15-35'36.1'' WO47-44'28.2'') [Trichez 2019]
Natural substrates and products in Meyerozyma caribbica: xylitol + NAD+ -> L-xylulose + NADH + H+ [Trichez 2019]
Cofactors in Meyerozyma caribbica: NAD+ [Trichez 2019]
Function in Meyerozyma caribbica: evolution (the xylose metabolic pathway, i.e. XR, XDH and XK, is conserved among the xylitol-producing yeasts Spathaspora sp. JA1, Meyerozyma caribbica JA9 and Meyerozyma guilliermondii, but not in Spathaspora passalidarum, which possess two xylose reductases (XRs)) [Trichez 2019]; metabolism (the xylitol-producing yeast shows strictly NADPH-dependent xylose reductase and NAD+-dependent xylitol-dehydrogenase activities. This imbalance of cofactors favors the high xylitol yield. Xylose assimilation analysis of the strain, overview) [Trichez 2019]
pH optimum in Meyerozyma caribbica: 7 (xylitol oxidation assay at) [Trichez 2019]
Temperature optimum in Meyerozyma caribbica: 30 °C (assay at) [Trichez 2019]
Cloning in Meyerozyma caribbica: gene XDH, DNA and amino acid sequence determination and analysis, sequence comparisons and phylogenetic analysis [Trichez 2019]
Names used in Meyerozyma caribbica: NAD+-dependent xylitol-dehydrogenase [Trichez 2019]

Protein in Meyerozyma guilliermondii: studied in [Trichez 2019]
Natural substrates and products in Meyerozyma guilliermondii: xylitol + NAD+ -> L-xylulose + NADH + H+ [Trichez 2019]
Cofactors in Meyerozyma guilliermondii: NAD+ [Trichez 2019]
Function in Meyerozyma guilliermondii: evolution (the xylose metabolic pathway, i.e. XR, XDH and XK, is conserved among the xylitol-producing yeasts Spathaspora sp. JA1, Meyerozyma caribbica JA9 and Meyerozyma guilliermondii, but not in Spathaspora passalidarum, which possess two xylose reductases (XRs)) [Trichez 2019]; metabolism (the xylitol-producing yeast shows strictly NADPH-dependent xylose reductase and NAD+-dependent xylitol-dehydrogenase activities. This imbalance of cofactors favors the high xylitol yield. Xylose assimilation analysis of the strain, overview) [Trichez 2019]
pH optimum in Meyerozyma guilliermondii: 7 (xylitol oxidation assay at) [Trichez 2019]
Temperature optimum in Meyerozyma guilliermondii: 30 °C (assay at) [Trichez 2019]
Cloning in Meyerozyma guilliermondii: gene XDH, DNA and amino acid sequence determination and analysis, sequence comparisons [Trichez 2019]
Names used in Meyerozyma guilliermondii: NAD+-dependent xylitol-dehydrogenase [Trichez 2019]

Protein in Spathaspora sp. JA1: isolated from decaying wood samples collected in Brasilia, Distrito Federal, Brazil (S15-35'36.1'' WO47-44'28.2'') [Trichez 2019]
Natural substrates and products in Spathaspora sp. JA1: xylitol + NAD+ -> L-xylulose + NADH + H+ [Trichez 2019]
Cofactors in Spathaspora sp. JA1: NAD+ [Trichez 2019]
Function in Spathaspora sp. JA1: evolution (the xylose metabolic pathway, i.e. XR, XDH and XK, is conserved among the xylitol-producing yeasts Spathaspora sp. JA1, Meyerozyma caribbica JA9 and Meyerozyma guilliermondii, but not in Spathaspora passalidarum, which possess two xylose reductases (XRs)) [Trichez 2019]; metabolism (the xylitol-producing yeast shows strictly NADPH-dependent xylose reductase and NAD+-dependent xylitol-dehydrogenase activities. This imbalance of cofactors favors the high xylitol yield. Spathaspora sp. JA1 is a strong xylitol producer, reaching product yield and productivity as high as 0.74 g/g and 0.20 g/l/h on xylose, and 0.58 g/g and 0.44 g/l/h on non-detoxified hydrolysate. Xylose assimilation analysis of the strain, overview) [Trichez 2019]
pH optimum in Spathaspora sp. JA1: 7 (xylitol oxidation assay at) [Trichez 2019]
Temperature optimum in Spathaspora sp. JA1: 30 °C (assay at) [Trichez 2019]
Cloning in Spathaspora sp. JA1: gene XDH, DNA and amino acid sequence determination and analysis, sequence comparisons and phylogenetic analysis [Trichez 2019]
Names used in Spathaspora sp. JA1: NAD+-dependent xylitol-dehydrogenase [Trichez 2019]

Protein in Candida tropicalis PWY1353: studied in [Promdonkoy 2019]
Natural substrates and products in Candida tropicalis PWY1353: D-xylose + NAD+ -> D-xylonolactone + NADH + H+ [Promdonkoy 2019]
Substrates and products in Candida tropicalis PWY1353: xylitol + NAD+ -> xylulose + NADH + H+ [Promdonkoy 2019]

Protein in Meyerozyma caribbica JA9: isolated from decaying wood samples collected in Brasilia, Distrito Federal, Brazil (S15-35'36.1'' WO47-44'28.2'') [Trichez 2019]
Natural substrates and products in Meyerozyma caribbica JA9: xylitol + NAD+ -> L-xylulose + NADH + H+ [Trichez 2019]

Protein in Meyerozyma guilliermondii NRRL Y-324: studied in [Trichez 2019]
Natural substrates and products in Meyerozyma guilliermondii NRRL Y-324: xylitol + NAD+ -> L-xylulose + NADH + H+ [Trichez 2019]

Protein in Erwinia aphidicola SK47.001: studied in [Li 2021]
Natural substrates and products in Erwinia aphidicola SK47.001: xylitol + NAD+ -> L-xylulose + NADH + H+ [Li 2021]

Natural substrates and products in Scheffersomyces stipitis ATCC 58785: xylitol + NAD+ -> L-xylulose + NADH + H+ [Zhang 2017]

Protein in no activity in Spathaspora passalidarum strain NRRL Y-27 907: studied in [Trichez 2019]

References:
[Takata 2010] Takata, G.; Poonperm, W.; Morimoto, K.; Izumori, K. Cloning and overexpression of the xylitol dehydrogenase gene from Bacillus pallidus and its application to L-xylulose production (2010), Biosci. Biotechnol. Biochem., 74, 1807-1813.
[Tani 2017] Tani, T.; Taguchi, H.; Akamatsu, T. Analysis of metabolisms and transports of xylitol using xylose- and xylitol-assimilating Saccharomyces cerevisiae (2017), J. Biosci. Bioeng., 123, 613-620 .
[Zhang 2017] Zhang, G.C.; Turner, T.L.; Jin, Y.S. Enhanced xylose fermentation by engineered yeast expressing NADH oxidase through high cell density inoculums (2017), J. Ind. Microbiol. Biotechnol., 44, 387-395 .
[Promdonkoy 2019] Promdonkoy, P.; Siripong, W.; Downes, J.J.; Tanapongpipat, S.; Runguphan, W. Systematic improvement of isobutanol production from D-xylose in engineered Saccharomyces cerevisiae (2019), AMB Express, 9, 160 .
[Wang 2017] Wang, S.; He, Z.; Yuan, Q. Xylose enhances furfural tolerance in Candida tropicalis by improving NADH recycle (2017), Chem. Eng. Sci., 158, 37-40 .
[Trichez 2019] Trichez, D.; Steindorff, A.S.; Soares, C.E.V.F.; Formighieri, E.F.; Almeida, J.R.M. Physiological and comparative genomic analysis of new isolated yeasts Spathaspora sp. JA1 and Meyerozyma caribbica JA9 reveal insights into xylitol production (2019), FEMS Yeast Res., 19, foz034 .
[Li 2021] Li, M.; Zhu, W.; Meng, Q.; Miao, M.; Zhang, T. Characterization of xylitol 4-dehydrogenase from Erwinia aphidicola and its co-expression with NADH oxidase in Bacillus subtilis (2021), Process Biochem., 104, 92-100 .